# AraR regulon

Organism: Bacteroides ovatus ATCC 8483
Source: RegPrecise 3
Regulator type: Transcription factor
Regulation mode: repressor
Size: 10 genes in 2 operons
Method: comparative genomics reconstruction; positions are relative to the first gene's start codon

Regulated operons:
- abf3-agaL. Sites: AAAGTGTATATTTTACCCTTG at -138 (score 5.1); TAAGTGTATAATTACCAATTA at -94 (score 4.8). Genes: abf3 (BACOVA_03483): alpha-N-arabinofuranosidase, GH51 family; agaL (BACOVA_03484): alpha-glucosidase, GH97 family.
- araM-araP-araR-araD-araA-araB-COG3533-abf1. Sites: AGAGTGTATTTGATACACCAA at -84 (score 5.6); AAAGTGTTACTTTTACACCCA at -60 (score 5.8). Genes: araM (BACOVA_01715): L-arabinose mutarotase; araP (BACOVA_01714): Predicted sodium-dependent arabinose transporter, MFS family; araR (BACOVA_01713): Transcriptional regulator for arabinose utilization, NrtR family; araD (BACOVA_01712): L-ribulose-5-phosphate 4-epimerase (EC 5.1.3.4); araA (BACOVA_01711): L-arabinose isomerase (EC 5.3.1.4); araB (BACOVA_01710): Ribulokinase (EC 2.7.1.16); COG3533 (BACOVA_01709): COG3533 secreted protein; abf1 (BACOVA_01708): Alpha-N-arabinofuranosidase (EC 3.2.1.55), GH51 family.

Biological process: Arabinose utilization
Effector: Arabinose
Regulator family: NrtR
Regulator locus tag: BACOVA_01713
Regulog: AraR - Bacteroidaceae
